ATP6 (ATP synthase F0 subunit 6)
Signalling relations curated in SPIKE. Organism: Homo sapiens.

Member of: ATPase CF(0) (complex)